Taurine biosynthesis in Danio rerio (Zebrafish) (Brachydanio rerio)

Class: Organosulfur biosynthesis

Sub-pathway: hypotaurine from L-cysteine
Step 1 of 2: Cysteine dioxygenase type 1, gene cdo1, UniProt Q6NWZ9, EC 1.13.11.20
  L-cysteine + O2 => 3-sulfino-L-alanine + H(+) [RHEA:20441]
  Cofactors: Fe cation, Ni(2+), Zn(2+)
